GlyRA2 and GlyRA3 mediate inhibition using different inhibitory circuits
Selective Glycine Receptor α2 Subunit Control of Crossover Inhibition between the On and Off Retinal Pathways. Regina D. Nobles, et al. J Neurosci. 2012 Mar 7;32(10):3321-3332. PMC3438913, F10

GlyRα2 and GlyRα3 mediate inhibition using different inhibitory circuits. A–C, Schematic diagrams of the proposed roles of GlyRα2 and GlyRα3 in the WT mouse On and Off retinal pathways are shown. Each diagram illustrates a basic retina circuit that is consistent with the results presented. The diagrams in the top right corners illustrate the stimulus and the timing of its onset and offset. Within each circuit, the numbered boxes represent the current evoked at stimulus onset and offset. Nota bene: Currents are represented with transient time course for simplicity. The currents in the boxes do not reflect the temporal properties of the currents, as described in Results. A, GlyRα2 mediates crossover inhibition from the Off to the On pathway. At stimulus onset (white bar), the NF AC is driven by an OFF CBC (Box 1), which produces a small outward current (Box 2). The NF AC, using a crossover inhibitory mechanism, inverts the polarity of the current via GlyRα2 (blue), producing a current in the ON GC (Box 4) that enhances the current from its presynaptic ON CBC (Box 3). At stimulus offset (gray bar), a similar mechanism transfers an inverted polarity current from the Off to the On pathway, which enhances poststimulus suppression. The spiking response of the GC is governed by the summation of the inputs (Box 5). B, GlyRα2 mediates crossover inhibition from the On to the Off pathway. Similar to the description in A, at stimulus onset (gray bar), the NF AC is driven by an ON CBC (Box 1), which produces a small outward current (Box 2). The NF AC, using a crossover inhibitory mechanism inverts the polarity of the current via GlyRα2 (blue), producing a current in the OFF GC (Box 4) that enhances the current from its presynaptic OFF CBC (Box 3). At stimulus offset (white bar), a similar mechanism transfers an inverted polarity current from the Off to the On pathway, which enhances poststimulus suppression. The spiking response of the GC is governed by the summation of the inputs (Box 5). C, GlyRα3 mediates serial inhibition in the On pathway. At stimulus onset (white bar), ON CBCs depolarize (Boxes 1a and 1b represent currents in all CBCs). The ON CBC (far left) targets an ON AC producing an inward current (Box 2). Using GlyRα3 (green), this distal ON AC produces an outward current in the proximal ON AC (Box 4), which is summed with the inward current produced via input from its presynaptic ON CBC (Box 3). The proximal ON AC targets either the ON CBC (far right) at a GABA receptor (purple) or an ON GC at either a GABA receptor (purple) or a GlyRα1R (red). Because the proximal ON AC output is controlled by its ON AC inhibitory input, the outward current (Box 5) is small. Depending on the postsynaptic target of the proximal ON AC, the GCs total current (Box 6) reflects either the input from its presynaptic CBC (Box 1b) or from the inputs from its presynaptic CBC and ON AC (Box 5).
